RAD7
Saccharomyces cerevisiae S288C, Gene Ontology annotations (SGD)

Regulator gene: S000003813, UV-damaged DNA-binding protein RAD7

Targets (1):
- RAD4 (S000000964), Rad4p: target of ubiquitin-protein transferase activity, direct assay, during or as part of cellular response to UV, PMID 16675952
